-
Rotavirus A (strain RVA/Human/United States/D/1974/G1P1A[8]) (RV-A), UbiBrowser, known E3 ligase substrates

E3 family: Other

Substrates (1):
- IRF3: PMID 22199232
